MNXR171148: reaction in the MetaNetX namespace

Reaction: H(+) (MNXM1) + 1-hexadecanoyl-2-(9-oxononanoyl)-sn-glycero-3-phosphocholine (MNXM32946) + NADPH (MNXM738702) = NADP(+) (MNXM5) + 1-hexadecanoyl-2-(9-hydroxynonanoyl)-sn-glycero-3-phosphocholine (MNXM746827)
Mass and charge balanced.
Compounds:
- H(+) (MNXM1; mnx:PROTON), H, charge 1, SMILES [H+]
- 1-hexadecanoyl-2-(9-oxononanoyl)-sn-glycero-3-phosphocholine (MNXM32946; chebi:61042), C33H64NO9P, charge 0, SMILES CCCCCCCCCCCCCCCC(=O)OC[C@H](COP(=O)([O-])OCC[N+](C)(C)C)OC(=O)CCCCCCCC=O
- NADPH (MNXM738702; chebi:57783), C21H26N7O17P3, charge -4, SMILES NC(=O)C1=CN([C@@H]2O[C@H](COP(=O)([O-])OP(=O)([O-])OC[C@H]3O[C@@H](N4C=NC5=C4N=CN=C5N)[C@H](OP(=O)([O-])[O-])[C@@H]3O)[C@@H](O)[C@H]2O)C=CC1
- NADP(+) (MNXM5; chebi:58349), C21H25N7O17P3, charge -3, SMILES NC(=O)C1=CC=C[N+]([C@@H]2O[C@H](COP(=O)([O-])OP(=O)([O-])OC[C@H]3O[C@@H](N4C=NC5=C4N=CN=C5N)[C@H](OP(=O)([O-])[O-])[C@@H]3O)[C@@H](O)[C@H]2O)=C1
- 1-hexadecanoyl-2-(9-hydroxynonanoyl)-sn-glycero-3-phosphocholine (MNXM746827; chebi:142749), C33H66NO9P, charge 0, SMILES CCCCCCCCCCCCCCCC(=O)OC[C@H](COP(=O)([O-])OCC[N+](C)(C)C)OC(=O)CCCCCCCCO

The same reaction in each source database:
- Rhea 58592: 1-hexadecanoyl-2-(9-oxononanoyl)-sn-glycero-3-phosphocholine + NADPH + H(+) = 1-hexadecanoyl-2-(9-hydroxynonanoyl)-sn-glycero-3-phosphocholine + NADP(+)
